A lipid-related gene of Arabidopsis thaliana (LIPID MAPS Proteome Database).

Summary: Encodes an SBP-box gene, a member of the SPL gene family. Mutants are affected in micro- and megasporogenesis, trichome formation on sepals, and stamen filament elongation.
GO function: DNA binding (IEA)
GO component: nucleus (IEA)
Domains: Transcpt_factor_SBP-box

Together, these records describe SPL8, squamosa promoter binding protein-like 8 (Arabidopsis thaliana).